T-box(Ile) regulon
Streptococcus gordonii str. Challis substr. CH1, RegPrecise 3

Biological process: Amino acid metabolism
Effector: Ile-tRNA
Regulator family: RF00230
Regulog: T-box(Ile) - Streptococcaceae
Regulator type: RNA regulatory element
Size: 1 genes in 1 operons
Method: comparative genomics reconstruction; positions are relative to the first gene's start codon

Regulated operons:
Operon ileS
  Element: GAACTGTAAAAACAC... at -261 (score 93.7)
  ileS (SGO_0681): Isoleucyl-tRNA synthetase (EC 6.1.1.5)
